diisononyl 1,2-cyclohexanedicarboxylic acid
Mus musculus, Comparative Toxicogenomics Database, MeSH C558012

Diisononyl 1,2-cyclohexanedicarboxylic acid results in increased expression of mRNA:
- Aldh1a1, Deptor, Egfr, Gsto2, Mapk12, Mmab, Mras, Mvd, Nos3, Pmvk, Sema3b (PMID 26445464)
- Cebpa, Fabp5, Ppara, Pparg (PMID 37927243)

Diisononyl 1,2-cyclohexanedicarboxylic acid results in decreased expression of mRNA:
- Dach2, Dyrk4, Gdap1l1, Mamdc2, Saa3 (PMID 26445464)
- Gata2, Maf1 (PMID 37927243)

Diisononyl 1,2-cyclohexanedicarboxylic acid results in decreased expression of protein:
- Fasn (PMID 37927243)

Effects on cell and tissue processes:
- diisononyl 1,2-cyclohexanedicarboxylic acid results in increased lipid import into cell, in 3T3-L1 Cells (PMID 37927243)
